Kinetic measurements of one enzymatic reaction
Xanthomonas campestris: L-fuconate dehydratase (EC 4.2.1.68), XCC4069 (Q8P3K2). Source: Evolution of Enzymatic Activities in the Enolase Superfamily: l-Fuconate Dehydratase from Xanthomonas campestris (PMID 17144652).
  - forward direction; recombinant; pH 8, 30 °C; concentration(unknown compound) 1e-06 M, concentration(L-Talonate) 0.01 M, kcat 0.035 s^-1

Reaction: L-Talonate <-> H2O + 2-Dehydro-3-deoxy-L-talonate (SABIO-RK)
MetaNetX Reaction: MNXR129501